Protein: CDC25
Species: Saccharomyces cerevisiae S288C
Database: Gene Ontology annotations (SGD)
Regulator gene: S000004301, Ras family guanine nucleotide exchange factor CDC25

Targets (1):
- RAS2 (S000005042), Ras family GTPase RAS2: target of guanyl-nucleotide exchange factor activity, direct assay, PMID 1569942
